CDP-diacylglycerol biosynthesis II

9 reactions in ModelSEED biochemistry, ordered through shared intermediates.

1. sn-Glycerol-3-phosphate:NAD+ 2-oxidoreductase (rxn00611): NAD + Glycerol-3-phosphate <=> NADH + H+ + Glycerone-phosphate. EC 1.1.1.8, 1.1.1.94; dG'0 5.6 +/- 1.0 kcal/mol (openTECR)
2. sn-Glycerol-3-phosphate:NADP+ 2-oxidoreductase (rxn00612): NADP + Glycerol-3-phosphate <=> NADPH + H+ + Glycerone-phosphate. EC 1.1.1.94; dG'0 5.5 +/- 1.5 kcal/mol (dGPredictor)
3. cytidine diphosphoglyceride pyrophosphorylase (rxn19272): CTP + H+ + dipalmitoyl phosphatidate <=> PPi + CDP-1,2-dipalmitoylglycerol. EC 2.7.7.41; dG'0 -3.0 +/- 0.5 kcal/mol (eQuilibrator)
4. glycerol phosphate dehydrogenase (nicotinamide adenine dinucleotide (phosphate)) (rxn19848): Glycerol-3-phosphate + NAD-P-OR-NOP <=> H+ + Glycerone-phosphate + NADH-P-OR-NOP. EC 1.1.1.94
5. acyl-ACP:sn-glycerol-3-phosphate 1-O-acyltransferase (rxn20934): Glycerol-3-phosphate + Acyl-[acyl-carrier protein] <=> ACP + ACYL-SN-GLYCEROL-3P. EC 2.3.1.15
6. 1-acylglycerol-3-phosphate O-acyltransferase (rxn16846): Acyl-[acyl-carrier protein] + ACYL-SN-GLYCEROL-3P <=> ACP + L-PHOSPHATIDATE. EC 2.3.1.51
7. cytidine diphosphoglyceride pyrophosphorylase (rxn19270): CTP + H+ + L-PHOSPHATIDATE <=> PPi + CDPDIACYLGLYCEROL. EC 2.7.7.41
8. cytidine diphosphoglyceride pyrophosphorylase (rxn36659): CTP + H+ + distearoyl phosphatidate <=> PPi + CDP-1,2-dioctadecanoylglycerol. EC 2.7.7.41; dG'0 -3.0 +/- 0.5 kcal/mol (eQuilibrator)
9. unnamed reaction (rxn45303): Glycerol-3-phosphate + Acyl-[acyl-carrier protein] <=> ACP

Classes: CDP-diacylglycerol Biosynthesis; Phosphatidylglycerol Biosynthesis; Phospholipid Biosynthesis; Fatty Acid and Lipid Biosynthesis

Contained in: phosphatidylglycerol biosynthesis I (plastidic); superpathway of phospholipid biosynthesis I (bacteria); superpathway of phospholipid biosynthesis II (plants)